MNXR196919: reaction in the MetaNetX namespace

Reaction: 4-coumaroyl-CoA (MNXM1363815) + 4-hydroxycinnamyl alcohol (MNXM1368976) = 4-coumaryl-4-coumarate (MNXM147385) + CoA (MNXM727276)
Mass and charge balanced.
EC numbers: 2.3.1

The same reaction in each source database:
- SABIO-RK 15602: 4-Coumaroyl-CoA + 4-Coumaryl alcohol = Coenzyme A + 4-Coumaryl-4-coumarate
